Organism: Pseudomonas aeruginosa PAO1
Location: Outer Membrane Vesicle
General function: secretion, protein tetramerization, protein transport
Specific function: unfolded protein binding

Protein: secretion protein SecB (secB, PA5128)